A KEGG ortholog group

[Pathways]
- Endocytosis (map04144)
- Focal adhesion (map04510)
- Prion disease (map05020)
- Bacterial invasion of epithelial cells (map05100)
- Proteoglycans in cancer (map05205)
- Hypertrophic cardiomyopathy (map05410)
- Arrhythmogenic right ventricular cardiomyopathy (map05412)
- Dilated cardiomyopathy (map05414)
- Viral myocarditis (map05416)
- Fluid shear stress and atherosclerosis (map05418)

[Diseases]
- Hypertrophic cardiomyopathy (H00292)
- Distal myopathy (H00594)
- Long QT syndrome (H00720)
- Rippling muscle disease (H02179)
- Idiopathic hyperCKemia (H02181)
- Distal myopathy, Tateyama type (H02182)

[Functional classification]
- KEGG Orthology (KO) > Brite Hierarchies > Protein families: genetic information processing > Membrane trafficking
- Membrane trafficking > Endocytosis > Lipid raft mediated endocytosis > Caveolin-mediated endocytosis

The ortholog described above: caveolin 3
KEGG ortholog K12959
Symbol: CAV3

[Genes in model organisms]
- Homo sapiens (human): CAV3
- Mus musculus (house mouse): Cav3
- Rattus norvegicus (rat): Cav3
- Danio rerio (zebrafish): cav3

[References]
- Cai C et al. Membrane repair defects in muscular dystrophy are linked to altered interaction between MG53, caveolin-3, and dysferlin. J Biol Chem 284:15894-902 (2009) doi:10.1074/jbc.M109.009589
- Biederer C et al. Molecular cloning of human caveolin 3. Biochim Biophys Acta 1406:5-9 (1998) PMID:9545514
